Riboflavin biosynthesis in Prochlorococcus marinus subsp. pastoris (strain CCMP1986 / NIES-2087 / MED4)

Class: Cofactor biosynthesis

Sub-pathway: riboflavin from 2-hydroxy-3-oxobutyl phosphate and 5-amino-6-(D-ribitylamino)uracil
Step 1 of 2: 6,7-dimethyl-8-ribityllumazine synthase, gene ribH (PMM1643), UniProt Q7UZL7, EC 2.5.1.78
  (2S)-2-hydroxy-3-oxobutyl phosphate + 5-amino-6-(D-ribitylamino)uracil = 6,7-dimethyl-8-(1-D-ribityl)lumazine + phosphate + 2 H2O + H(+) [RHEA:26152]
  Evidence for the pathway: by sequence model
